4 reactions in ModelSEED biochemistry, ordered through shared intermediates.

1. S-Adenosyl-L-homocysteine hydrolase (rxn00141): H2O + S-Adenosyl-homocysteine <=> Homocysteine + Adenosine. EC 3.3.1.1; dG'0 8.3 +/- 0.0 kcal/mol (openTECR)
2. tetrahydropteroyltriglutamate methyltransferase (rxn19900): Homocysteine + 5-Methyltetrahydropteroyltri-L-glutamate => L-Methionine + tetrahydropteroyl tri-L-glutamate. EC 2.1.1.14
3. ATP:L-methionine S-adenosyltransferase (rxn00126): H2O + ATP + L-Methionine => Phosphate + PPi + S-Adenosyl-L-methionine. EC 2.5.1.6
4. RXN-7605.c (rxn24326): S-Adenosyl-L-methionine + Demethylated-methyl-acceptors <=> S-Adenosyl-homocysteine + Methylated-methyl-acceptors. EC 2.1.1.-

The MetaCyc pathway above is S-adenosyl-L-methionine cycle II.
Classes: S-adenosyl-L-methionine cycle; L-methionine Salvage; L-methionine Biosynthesis; Proteinogenic Amino Acid Biosynthesis; Amino Acid Biosynthesis
Contains: L-methionine degradation I (to L-homocysteine); S-adenosyl-L-methionine biosynthesis